Compound: 1,2-Dihydroxy-8-methylnaphthalene
KEGG compound C14084

Properties
  Formula: C11H10O2
  Exact mass: 174.0681
  Mol weight: 174.20

Reactions
  cis-1,2-Dihydroxy-1,2-dihydro-8-methylnaphthalene + NAD+ <=> 1,2-Dihydroxy-8-methylnaphthalene + NADH + H+ (R06910, EC 1.3.1.29)
  1,2-Dihydroxy-8-methylnaphthalene + Oxygen <=> 2-Hydroxy-8-methylchromene-2-carboxylate (R06911, EC 1.13.-.-)

Pathways
  Naphthalene degradation (map00626)
  Microbial metabolism in diverse environments (map01120)
  Degradation of aromatic compounds (map01220)

Cross-references
  PubChem: 854320
  ChEBI: 38136
  J-GLOBAL: J2.787.849K
